Organism: Bos taurus
Type: enzyme
Specific function: Promotes matrix assembly and cell adhesiveness. Plays a role in spinal cord formation by regulating the proliferation and differentiation of neural stem cells.

Associated metabolites:
Chondroitin sulfate; Chondroitin; Dermatan

Protein: Vitrin (gene VIT, UniProt Q95LI2, BMDBP01574)